Organism: Homo sapiens

Regulation collected from pathway and interaction resources:
1. NR5A1 (Steroidogenic factor 1) induces transcription of [this gene product] [ExTRI, NTNU.Curated; PMID 12606342, 21412441]
2. AR (Androgen receptor) regulates transcription of [this gene product] [HTRIdb; PMID 20610535]
3. Binding partners, no direction known: ACTL7A [HINT, HPRD, IntAct, Lit-BM-17, SPIKE; PMID 12571287, 21278383, 12695497, 16189514]; ACTN1 [Adhesome, HPRD, SPIKE, Wang; PMID 12695497, 16713569]; ENAH [Adhesome, HINT, HPRD, SPIKE; PMID 12571287, 12695497, 21278383, 18158903, 16189514]; SPTAN1 [HPRD, SPIKE; PMID 15656790]; TLN1 [Adhesome, HPRD, Wang; PMID 12571287, 12695497]; VASP [Adhesome, HPRD, SPIKE, Wang; PMID 12571287, 12695497, 16189514]; ZYX [Adhesome, HPRD, Wang; PMID 12571287, 12695497]

Intercellular roles and location: extracellular, intracellular, intracellular intercellular related

Target: TES
Identifier: Q9UGI8
Protein name: Testin